Transcriptomic profile of the mice aging lung is associated with inflammation and apoptosis as important pathways
Transcriptomic profile of the mice aging lung is associated with inflammation and apoptosis as important pathways. Jazmin Calyeca, et al. Aging (Albany NY). 2021 May 15;13(9):12378-12394. PMC8148450, F5

Simulation of perturbations in senescence. Senescence signaling perturbation pathway generated by using Molecular Activity Predictor (MAP), showing downstream consequences, and predicted inferred of senescence. Colored nodes refer to genes found in our dataset (green downregulated; red upregulated). Uncolored nodes were not identified as differentially expressed in our experiment and were integrated into the computationally generated IPA networks.

Possible Homo sapiens genes, matched automatically to the figure's text: CYC1, BRAF, PTEN, ATR, CAD, JUN, MAL, LAT
